ELL2
Organism: Homo sapiens
Identifier: O00472
Protein name: RNA polymerase II elongation factor ELL2

Regulation collected from pathway and interaction resources:
1. AR (Androgen receptor) regulates transcription of ELL2 [HTRIdb; PMID 20610535]
2. FOXP3 (Forkhead box protein P3) regulates transcription of ELL2 [HTRIdb; PMID 20554955]
3. Binding partners, no direction known: EAF1 [HINT, HPRD, HuRI, IntAct; PMID 21729782, 33961781, 34265249, 11418481, 32296183]; MED19 [HINT, SPIKE; PMID 15175163, 21729782, 17145710]; MED26 [HINT, SPIKE; PMID 15175163, 21729782, 17145710]

Intercellular roles and location: intracellular